Type: antibody, approved drug

Targets:
IL-23A (antibody, binding, selective; pKd 11.0; human; PMID 25905918)
IL-23A (antibody, binding, selective; pKd 10.4; human; PMID 34460338)

Ligand: risankizumab